# PRKCD
Type: protein
Organism: Homo sapiens
Identifier: Q05655
Protein name: Protein kinase C delta type

Targets:
PRKCD up-regulates the activity of KCNJ1. PMID 8621594
PRKCD down-regulates IRS1 (indirect). PMID 9335553
PRKCD up-regulates the activity of ADCY7 by phosphorylation. PMID 12454008
PRKCD up-regulates the activity of ADRA2A by phosphorylation at Ser247. PMID 11732925
PRKCD up-regulates the activity of ANKRD54 by phosphorylation. PMID 28924458
PRKCD up-regulates BAG3 by phosphorylation at Ser187. PMID 23108398
PRKCD up-regulates the activity of BLVRA by phosphorylation at Ser237, Ser33, Ser21. PMID 22584576
PRKCD up-regulates the activity of CARD9 by phosphorylation at Thr231. PMID 22265677
PRKCD up-regulates the activity of CAT by phosphorylation at Ser167. PMID 24211614
PRKCD up-regulates the quantity of CHAT by phosphorylation at Ser558, Ser594. PMID 15381704
PRKCD up-regulates the activity of CTTN by phosphorylation at Ser418, Ser405. PMID 26490115
PRKCD up-regulates CYBA by phosphorylation at Thr147. PMID 19948736
PRKCD up-regulates DAP3 by phosphorylation at Thr237. PMID 18227431
PRKCD up-regulates DBI by phosphorylation at Thr42. PMID 18194441
PRKCD up-regulates DNM1L by phosphorylation at Ser616. PMID 17301055
PRKCD up-regulates ELAVL1 by phosphorylation at Ser221, Ser318. PMID 20086103
PRKCD up-regulates ENOX2 by phosphorylation at Ser504. PMID 22659163
PRKCD up-regulates the activity of FBXO25 by phosphorylation at Ser178. PMID 25419709
PRKCD up-regulates the quantity of FGF1 by phosphorylation at Ser131. PMID 24595027
PRKCD up-regulates the activity of FMNL1 by phosphorylation. PMID 32939232
PRKCD up-regulates G6PD by phosphorylation at Thr236, Ser180. PMID 20649491
PRKCD up-regulates the activity of GRK2 by phosphorylation at Ser29. PMID 11042191
PRKCD up-regulates the activity of GRM5 by phosphorylation at Thr841, Ser840. PMID 15894802
PRKCD up-regulates the activity of H3C1 by phosphorylation at Thr46. PMID 19363025
PRKCD up-regulates the activity of HVCN1 by phosphorylation at Thr10. PMID 25425665
PRKCD up-regulates the activity of Histone H3 (protein family) by phosphorylation. PMID 19363025
PRKCD up-regulates IL6ST by phosphorylation at Thr890. PMID 12361954
PRKCD up-regulates the activity of IL6ST by phosphorylation at Thr909. PMID 12361954
PRKCD up-regulates the activity of ITGB2 by phosphorylation at Thr758. PMID 11700305
PRKCD up-regulates ITGB2 by phosphorylation at Thr758. PMID 18550856
PRKCD up-regulates the activity of KCNE3 by phosphorylation at Ser82. PMID 21911611
PRKCD up-regulates the activity of KLF5 by phosphorylation at Ser153. PMID 12682370
PRKCD up-regulates KRT8 by phosphorylation at Ser74. PMID 15972820
PRKCD up-regulates MAPK8 by phosphorylation. PMID 17183360
PRKCD up-regulates the activity of MGluR (protein family) by phosphorylation. PMID 15894802
PRKCD up-regulates MUC1 by phosphorylation at Thr1224. PMID 11877440
PRKCD up-regulates MYBPC3 by phosphorylation at Ser304, Ser284, Ser275. PMID 17075052
PRKCD up-regulates NCF1 by phosphorylation at Ser304, Ser379, Ser359, Ser303, Ser320, Ser328, Ser370, Ser315. PMID 12056906
PRKCD up-regulates the activity of NCF1 by phosphorylation at Ser379, Ser348. PMID 24632950
PRKCD up-regulates the activity of NCF4 by phosphorylation at Thr154. PMID 9804763
PRKCD up-regulates the activity of NFE2L2 by phosphorylation at Ser40. PMID 12198130
PRKCD up-regulates PA2G4 by phosphorylation at Ser360. PMID 21145366
PRKCD up-regulates PEBP1 by phosphorylation at Ser153. PMID 14654844
PRKCD up-regulates PLD2 by phosphorylation at Thr566. PMID 20733000
PRKCD up-regulates PLSCR1 by phosphorylation at Thr161. PMID 10770950
PRKCD up-regulates PLSCR3 by phosphorylation at Thr21. PMID 16267027
PRKCD up-regulates the activity of PPP1R14B by phosphorylation at Thr57. PMID 10606530
PRKCD up-regulates PRKCD by phosphorylation at Thr295, Thr141, Thr507, Ser299, Ser645. PMID 19366211, PMID 17603046, PMID 9305920, PMID 15731106
PRKCD up-regulates PRKD1 by phosphorylation at Ser738, Ser742. PMID 15024053
PRKCD up-regulates the activity of PTPN7 by phosphorylation at Ser246. PMID 16479000
PRKCD up-regulates the activity of PTPRA by phosphorylation at Ser189, Ser213. PMID 11676480
PRKCD up-regulates RPS3 by phosphorylation at Ser6, Thr221. PMID 15950189, PMID 19059439
PRKCD up-regulates the activity of RPS3 by phosphorylation at Thr221, Ser6. PMID 19059439
PRKCD up-regulates the activity of SDC4 by phosphorylation at Ser179. PMID 11916978
PRKCD up-regulates SHC1 by phosphorylation at Ser139. PMID 16963224
PRKCD up-regulates the activity of SLC29A1 by phosphorylation at Ser281. PMID 25725289
PRKCD up-regulates SMPD1 by phosphorylation at Ser510. PMID 17303575
PRKCD up-regulates the activity of SQSTM1 by phosphorylation at Ser349. PMID 28846113
PRKCD up-regulates the activity of SRC by phosphorylation at Ser12. PMID 18069897
PRKCD up-regulates STAT1 by phosphorylation at Ser727. PMID 17502367
PRKCD up-regulates STAT3 by phosphorylation at Ser727. PMID 16418226
PRKCD up-regulates the activity of TBL1XR1 by phosphorylation at Ser123. PMID 18374649
PRKCD up-regulates the activity of TNNI3 by phosphorylation at Ser24, Ser23. PMID 18550549
PRKCD up-regulates TP53 by phosphorylation at Ser46. PMID 16377624
PRKCD up-regulates TP73 by phosphorylation at Ser289. PMID 12097319
PRKCD up-regulates the activity of TRPC1 by phosphorylation. PMID 32627185
PRKCD up-regulates the activity of TUT1 by phosphorylation. PMID 22244330
PRKCD down-regulates the activity of ADRB2 by phosphorylation at Ser346, Ser262, Ser345, Ser261. PMID 1848190
PRKCD down-regulates the activity of APC by phosphorylation. PMID 23520519
PRKCD down-regulates the activity of BDKRB2 by phosphorylation at Ser373. PMID 11517230
PRKCD down-regulates the activity of BEST1 by phosphorylation at Ser358. PMID 19635817
PRKCD down-regulates C5AR1 by phosphorylation at Ser334. PMID 12464600, PMID 10636859, PMID 17145764
PRKCD down-regulates the activity of CDH1 by phosphorylation at Thr790. PMID 27203386
PRKCD down-regulates the activity of CDK5 by phosphorylation at Thr77. PMID 29511352
PRKCD destabilizes CEBPA by phosphorylation at Ser21. PMID 23814099, PMID 23473759
PRKCD down-regulates CHN2 by phosphorylation at Ser171. PMID 20335173
PRKCD down-regulates the activity of CNTNAP1 by phosphorylation. PMID 19632305
PRKCD down-regulates the activity of CTNNB1 by phosphorylation at Ser715. PMID 25639486
PRKCD down-regulates the activity of CXCR4 by phosphorylation at Ser338, Ser324, Ser339, Ser325. PMID 10521508
PRKCD down-regulates DAB2 by phosphorylation at Ser24. PMID 15280374, PMID 10542228
PRKCD down-regulates the activity of EGFR by phosphorylation at Thr678. PMID 1860884
PRKCD down-regulates the activity of EIF4EBP1 by phosphorylation. PMID 10698949
PRKCD down-regulates EP300 by phosphorylation at Ser89. PMID 12379484
PRKCD down-regulates FLI1 by phosphorylation at Thr312. PMID 24058639, PMID 21321929
PRKCD down-regulates the activity of FSCN1 by phosphorylation at Ser39. PMID 8647875
PRKCD down-regulates GSK3A by phosphorylation at Ser21. PMID 11884598
PRKCD down-regulates the activity of GSK3B by phosphorylation. PMID 29903018
PRKCD down-regulates the activity of HABP4 by phosphorylation at Thr375, Thr354. PMID 14699138
PRKCD destabilizes HAX1 by phosphorylation at Ser210. PMID 25419709
PRKCD down-regulates the activity of HDAC5 by phosphorylation at Ser259, Ser498. PMID 18332134
PRKCD down-regulates HMGA1 by phosphorylation at Ser44, Ser64. PMID 10617144
PRKCD down-regulates HNRNPK by phosphorylation at Ser302. PMID 10329716
PRKCD down-regulates the activity of HSPB1 by phosphorylation at Ser78, Ser82. PMID 22974980
PRKCD down-regulates the activity of IRS1 by phosphorylation at Ser1101, Ser616. PMID 15364919, PMID 15143153
PRKCD down-regulates IRS1 by phosphorylation at Ser323. PMID 15069075, PMID 16611834
PRKCD down-regulates LIMK2 by phosphorylation at Ser283. PMID 15923181, PMID 16820362
PRKCD down-regulates the quantity of MEP1B by phosphorylation at Ser687. PMID 12941954
PRKCD down-regulates the activity of NOS3 by phosphorylation at Thr495. PMID 24379783
PRKCD down-regulates NR2F6 by phosphorylation at Ser83. PMID 18701084
PRKCD down-regulates the activity of PARP1 by phosphorylation. PMID 27198223
PRKCD down-regulates PTPN22 by phosphorylation at Ser35. PMID 18056643
PRKCD destabilizes SHOC2 by phosphorylation at Thr71, Ser297. PMID 29383184
PRKCD down-regulates the activity of SRF by phosphorylation at Thr160. PMID 15282327
PRKCD down-regulates the activity of TACSTD2 by phosphorylation at Ser322. PMID 31177095
PRKCD down-regulates the activity of TAGLN by phosphorylation at Ser181. PMID 11053353
PRKCD down-regulates TNNI3 by phosphorylation at Thr143. PMID 24585778, PMID 18550549
PRKCD down-regulates TRIM28 by phosphorylation at Ser473. PMID 18590578
PRKCD down-regulates the activity of TSC2 by phosphorylation at Ser939, Ser932. PMID 30684133
PRKCD down-regulates the activity of VRK1 by phosphorylation at Thr355. PMID 21346188
PRKCD down-regulates YWHAB by phosphorylation at Ser60. PMID 16024783
PRKCD down-regulates the activity of YWHAZ by phosphorylation at Ser58. PMID 12861023
PRKCD acts, with unknown effect, on ADD2 by phosphorylation at Ser726, Ser713. PMID 8810272
PRKCD acts, with unknown effect, on CREBBP by phosphorylation at Ser437. PMID 11463380
PRKCD acts, with unknown effect, on CYTH1 by phosphorylation at Thr395, Ser394. PMID 11438522
PRKCD acts, with unknown effect, on DAB2 by phosphorylation at Ser24. PMID 10542228
PRKCD acts, with unknown effect, on EEF1A1 by phosphorylation at Thr432. PMID 7890750
PRKCD acts, with unknown effect, on EIF2S1 by phosphorylation at Ser52. PMID 1677563
PRKCD acts, with unknown effect, on GNAZ by phosphorylation at Ser27. PMID 8429024
PRKCD acts, with unknown effect, on HNRNPK by phosphorylation at Ser302. PMID 10329716
PRKCD acts, with unknown effect, on ITGB2 by phosphorylation at Ser745, Thr758. PMID 11700305
PRKCD acts, with unknown effect, on ITGB7 by phosphorylation at Thr783. PMID 12682249
PRKCD acts, with unknown effect, on MARCKS by phosphorylation at Ser170, Ser159, Ser163. PMID 8422248
PRKCD acts, with unknown effect, on OPRD1 by phosphorylation at Ser344. PMID 11085981
PRKCD acts, with unknown effect, on PRKCD by phosphorylation at Ser302, Ser304, Ser503, Thr218. PMID 19366211
PRKCD acts, with unknown effect, on RPS6KB2 by phosphorylation at Ser473. PMID 12529391
PRKCD acts, with unknown effect, on SHC1 by phosphorylation at Ser28. PMID 16963224